# glycosyltransferase OleGII
KEGG ortholog K16009
Symbol: oleGII

Reactions catalysed
Oleandolide + dTDP-L-olivose <=> L-Olivosyl-oleandolide + dTDP (R06455)

Pathways
Biosynthesis of 12-, 14- and 16-membered macrolides (map00522)
Type I polyketide structures (map01052)
Metabolic pathways (map01100)
Biosynthesis of secondary metabolites (map01110)

Modules
Oleandomycin biosynthesis, malonyl-CoA + methylmalonyl-CoA => 8,8a-deoxyoleandolide => oleandomycin (M00775)

Functional classification
KEGG Orthology (KO) > Brite Hierarchies > Protein families: metabolism > Polyketide biosynthesis proteins
Polyketide biosynthesis proteins > Polyketide tailoring proteins > Glycosyltransferase

Cross-references
CAZy: GT1

References
Olano C et al. Analysis of a Streptomyces antibioticus chromosomal region involved in oleandomycin biosynthesis, which encodes two glycosyltransferases responsible for glycosylation of the macrolactone ring. Mol Gen Genet 259:299-308 (1998) PMID:9749673
Doumith M et al. Interspecies complementation in Saccharopolyspora erythraea : elucidation of the function of oleP1, oleG1 and oleG2 from the oleandomycin biosynthetic gene cluster of Streptomyces antibioticus and generation of new erythromycin derivatives. Mol Microbiol 34:1039-48 (1999) doi:10.1046/j.1365-2958.1999.01666.x
Rodriguez L et al. Functional analysis of OleY L-oleandrosyl 3-O-methyltransferase of the oleandomycin biosynthetic pathway in Streptomyces antibioticus. J Bacteriol 183:5358-63 (2001) doi:10.1128/JB.183.18.5358-5363.2001
